Possible Homo sapiens genes, matched automatically to the figure's text: MAPK3, EPHB2, MAPK1, MAPK8, MAPK9, MAPK10, CRK, MAPK14, AIMP2, GRAP2, AHSA1, POLDIP2, MAPK11, MAPK12, MAPK13, MAPK7, PIK3CA, PIK3CB, PIK3CD, PIK3CG, PIK3R3, PIK3R4, PIK3R5, PIK3R6, PIK3R1, PIK3R2, GABPA, NFE2L2, AKT1, AKT2, AKT3, KEAP1

Caption: ROS and major signaling pathways. ROS activates signaling molecules within various pathways, such as MAPKs (mitogen-activated protein kinase) (the major pathway for cell cycles and apoptosis), Keap-1-Nrf2-ARE (a regulator of the cellular redox balance and metabolism), and PI3K-Akt (a regulator of protein synthesis, cell proliferation, and drug resistance). MAPKs = mitogen-activated protein kinases, ERK = extracellular signal-regulated kinases, and JNK = c-Jun N-terminal kinases.
Paper: Generation and Role of Reactive Oxygen and Nitrogen Species Induced by Plasma, Lasers, Chemical Agents, and Other Systems in Dentistry. Nayansi Jha, et al. Oxid Med Cell Longev. 2017;2017:7542540. PMC5674515, F4
Pathway figure: ROS and major signaling pathways
